Curated chemical-gene interactions, Comparative Toxicogenomics Database
Organism: Mus musculus x Rattus norvegicus

The compound results in increased phosphorylation of protein:
- AKT1, GSK3B, INSR (PMID 25623533)

The compound results in decreased activity of protein:
- PTPN1 (PMID 25623533)

Compound: 3-N-1(spermine)-7, 24-dihydroxy-5-cholestane 24-sulfate (MeSH C441128)
